1-(3-chlorophenyl)piperazine
Cavia porcellus, Comparative Toxicogenomics Database, MeSH C015068

Effects on cell and tissue processes:
- 1-(3-chlorophenyl)piperazine inhibits the reaction [Serotonin results in increased negative regulation of colon smooth muscle contraction], in Colon (PMID 7556392)
- 1-(3-chlorophenyl)piperazine inhibits the reaction [Methacholine Chloride results in increased positive regulation of colon smooth muscle contraction], in Colon (PMID 7556392)
